Organism: Plasmodium falciparum 3D7
Source: Malaria Parasite Metabolic Pathways (MPMP)

Proteins in the map:
- PF3D7_0101100: exported protein family 4 Plasmodium exported protein (hyp5), unknown function
- PF3D7_0102200: ring-infected erythrocyte surface antigen
- PF3D7_0104200: StAR-related lipid transfer protein
- PF3D7_0112100: pimms1 protein
- PF3D7_0113000: glutamic acid-rich protein
- PF3D7_0113300
- PF3D7_0113700: heat shock protein 40, type II
- PF3D7_0113900: Plasmodium exported protein (hyp8)
- PF3D7_0114100: Pfmc-2TM Maurer's cleft two transmembrane protein
- PF3D7_0114200: Plasmodium exported protein (hyp4), unknown function exported protein family 3
- PF3D7_0114500: Plasmodium exported protein (hyp10), unknown function
- PF3D7_0115100: Plasmodium exported protein (PHISTa), unknown function
- PF3D7_0201400: Plasmodium exported protein (hyp10), unknown function
- PF3D7_0201500: Plasmodium exported protein (hyp9), unknown function
- PF3D7_0201700: DnaJ protein, putative
- PF3D7_0201800: knob associated heat shock protein 40
- PF3D7_0201900: erythrocyte membrane protein 3
- PF3D7_0202200: EMP1-trafficking protein
- PF3D7_0204100: sel1 repeat-containing protein, putative
- PF3D7_0214000: T-complex protein 1 subunit theta
- PF3D7_0214100: protein transport protein SEC31
- PF3D7_0219800: Plasmodium exported protein (PHISTc), unknown function
- PF3D7_0219900: Plasmodium exported protein, unknown function
- PF3D7_0220100: DnaJ protein, putative
- PF3D7_0220500: Plasmodium exported protein (hyp2), unknown function
- PF3D7_0220700: Plasmodium exported protein (hyp9), unknown function
- PF3D7_0221200: Plasmodium exported protein (hyp15), unknown function
- PF3D7_0301400: Plasmodium exported protein, unknown function
- PF3D7_0301600: Plasmodium exported protein (hyp1), unknown function gametocyte exported protein 21
- PF3D7_0301700: Plasmodium exported protein, unknown function
- PF3D7_0302200: cytoadherence linked asexual protein 3.2
- PF3D7_0324000: exported protein family 1
- PF3D7_0324100: Pfmc-2TM Maurer's cleft two transmembrane protein
- PF3D7_0324200: Plasmodium exported protein (hyp4), unknown function exported protein family 3
- PF3D7_0324300: Plasmodium exported protein (hyp5), unknown function exported protein family 4
- PF3D7_0401800: Plasmodium exported protein (PHISTb), unknown function
- PF3D7_0402000: Plasmodium exported protein (PHISTa), unknown function
- PF3D7_0402400: Plasmodium exported protein, unknown function gametocyte exported protein 18
- PF3D7_0404800: sporozoite-specific protein s10, putative
- PF3D7_0406100: V-type proton ATPase subunit B
- PF3D7_0408700: perforin-like protein 1
- PF3D7_0410000: erythrocyte vesicle protein 1
- PF3D7_0422000: steroid dehydrogenase, putative
- PF3D7_0424400: surface-associated interspersed protein 4.2 (SURFIN 4.2)
- PF3D7_0424500: serine/threonine protein kinase, FIKK family
- PF3D7_0424600: plasmodium exported protein (phistb)
- PF3D7_0424700: serine/threonine protein kinase, FIKK family
- PF3D7_0424800: Plasmodium exported protein (PHISTb), unknown function
- PF3D7_0424900: Plasmodium exported protein (PHISTa), unknown function
- PF3D7_0425100: Plasmodium exported protein (hyp6), unknown function
- PF3D7_0425400: Plasmodium exported protein (PHISTa), unknown function
- PF3D7_0501000: Plasmodium exported protein, unknown function
- PF3D7_0501100: co-chaperone j domain protein jdp
- PF3D7_0515300: phosphatidylinositol 3-kinase
- PF3D7_0532300: Plasmodium exported protein (PHISTb), unknown function
- PF3D7_0532400: lysine-rich membrane-associated PHISTb protein
- PF3D7_0532600: Plasmodium exported protein, unknown function
- PF3D7_0601000: exported protein family 4 Plasmodium exported protein (hyp5), unknown function
- PF3D7_0601100: exported protein family 3 Plasmodium exported protein (hyp4), unknown function
- PF3D7_0601200: Pfmc-2TM Maurer's cleft two transmembrane protein
- PF3D7_0601300: exported protein family 1
- PF3D7_0611000: SNARE associated Golgi protein, putative
- PF3D7_0628400: protease, putative
- PF3D7_0631100: Plasmodium exported protein (PHISTb), unknown function
- PF3D7_0631300: exported protein family 1
- PF3D7_0631400: Pfmc-2TM Maurer's cleft two transmembrane protein
- PF3D7_0631500: Plasmodium exported protein (hyp4), unknown function exported protein family 3
- PF3D7_0631600: Plasmodium exported protein (hyp5), unknown function exported protein family 4
- PF3D7_0700800: Pfmc-2TM Maurer's cleft two transmembrane protein
- PF3D7_0701500: Plasmodium exported protein (hyp4), unknown function exported protein family 3
- PF3D7_0701600: Pfmc-2TM Maurer's cleft two transmembrane protein
- PF3D7_0701900: Plasmodium exported protein, unknown function
- PF3D7_0702400: small exported membrane protein 1
- PF3D7_0702500: Plasmodium exported protein, unknown function
- PF3D7_0713100: Pfmc-2TM Maurer's cleft two transmembrane protein
- PF3D7_0713200: DnaJ protein, putative
- PF3D7_0718100: exported serine/threonine protein kinase
- PF3D7_0718300: cysteine repeat modular protein 2
- PF3D7_0719800: conserved Plasmodium protein, unknown function
- PF3D7_0721100: conserved Plasmodium protein, unknown function
- PF3D7_0726100: Plasmodium exported protein, unknown function
- PF3D7_0730800: Plasmodium exported protein, unknown function
- PF3D7_0730900: EMP1-trafficking protein
- PF3D7_0731100: gametocyte exported protein 11 EMP1-trafficking protein
- PF3D7_0731200: Plasmodium exported protein, unknown function
- PF3D7_0731300: Plasmodium exported protein (PHISTb), unknown function
- PF3D7_0731700: Plasmodium exported protein (hyp9), unknown function
- PF3D7_0800600: Plasmodium exported protein (PHISTa), unknown function
- PF3D7_0800800: Plasmodium exported protein (hyp7), unknown function
- PF3D7_0801000: Plasmodium exported protein PHISTc
- PF3D7_0807700: serine protease DegP
- PF3D7_0814100: conserved Plasmodium protein, unknown function
- PF3D7_0822600: protein transport protein SEC23
- PF3D7_0830300: sporozoite invasion-associated protein 2
- PF3D7_0830400: cra domain-containing protein, putative
- PF3D7_0830500: tryptophan/threonine-rich antigen sporozoite and liver stage tryptophan-rich protein, putative
- PF3D7_0830600: Plasmodium exported protein (PHISTc), unknown function
- PF3D7_0830700: Plasmodium exported protein (hyp9), unknown function
- PF3D7_0830900: Plasmodium exported protein, unknown function
- PF3D7_0831200: DnaJ protein, putative
- PF3D7_0831300: gametocyte exported protein 13 Plasmodium exported protein, unknown function
- PF3D7_0831400: Plasmodium exported protein, unknown function
- PF3D7_0831500: Plasmodium exported protein (PHIST), unknown function
- PF3D7_0831600: cytoadherence linked asexual protein 8
- PF3D7_0831700: PfHsp70-x
- PF3D7_0831800: histidine-rich protein II
- PF3D7_0832200: Plasmodium exported protein (PHISTa-like), unknown function
- PF3D7_0901700: Plasmodium exported protein (hyp5), unknown function
- PF3D7_0902200: serine/threonine protein kinase, FIKK family
- PF3D7_0902300: serine/threonine protein kinase, FIKK family
- PF3D7_0902500: serine/threonine protein kinase, FIKK family
- PF3D7_0902600: serine/threonine protein kinase, FIKK family
- PF3D7_0904900: copper-transporting ATPase
- PF3D7_0911300: cysteine repeat modular protein 1
- PF3D7_0911900: inhibitor of cysteine proteases falstatin
- PF3D7_0929400: high molecular weight rhoptry protein 2
- PF3D7_0929800: conserved Plasmodium protein, unknown function
- PF3D7_0935500: gametocyte exported protein 22 Plasmodium exported protein, unknown function
- PF3D7_0935700: Plasmodium exported protein, unknown function
- PF3D7_0935800: cytoadherence linked asexual protein 9
- PF3D7_0936200: Plasmodium exported protein (hyp11), unknown function
- PF3D7_0936300: ring-exported protein 3
- PF3D7_0936400: ring-exported protein 4
- PF3D7_0936600: Plasmodium exported protein (PHISTc), unknown function gametocyte exported protein 5
- PF3D7_0936800: Plasmodium exported protein (PHISTc), unknown function
- PF3D7_0937100: Plasmodium exported protein, unknown function
- PF3D7_1001400: exported lipase 1
- PF3D7_1001600: exported lipase 2
- PF3D7_1001800: Plasmodium exported protein (PHISTc), unknown function
- PF3D7_1001900: Plasmodium exported protein (hyp16), unknown function
- PF3D7_1002300: conserved Plasmodium protein, unknown function
- PF3D7_1013700: thioredoxin-like protein, putative
- PF3D7_1016300: glycophorin binding protein
- PF3D7_1016400: serine/threonine protein kinase, FIKK family
- PF3D7_1016500: Plasmodium exported protein (PHISTc), unknown function
- PF3D7_1016600: Plasmodium exported protein (PHISTc), unknown function
- PF3D7_1016700: Plasmodium exported protein (PHISTc), unknown function
- PF3D7_1016900: early transcribed membrane protein 10.3, UIS4
- PF3D7_1034100: conserved Plasmodium protein, unknown function
- PF3D7_1038500: Plasmodium exported protein, unknown function
- PF3D7_1038600: Plasmodium exported protein, unknown function
- PF3D7_1038800: RESA-like protein with PHIST and DnaJ domains? MEC domain-containing protein
- PF3D7_1039000: serine/threonine protein kinase, FIKK family
- PF3D7_1039700: Pfmc-2TM Maurer's cleft two transmembrane protein
- PF3D7_1039800: Plasmodium exported protein (hyp4), unknown function exported protein family 3
- PF3D7_1039900: Plasmodium exported protein (hyp5), unknown function exported protein family 4
- PF3D7_1100800: Pfmc-2TM Maurer's cleft two transmembrane protein
- PF3D7_1101500: Plasmodium exported protein (hyp5), unknown function exported protein family 4
- PF3D7_1101600: exported protein family 3 Plasmodium exported protein (hyp4), unknown function
- PF3D7_1101700: Pfmc-2TM Maurer's cleft two transmembrane protein
- PF3D7_1101800: exported protein family 1
- PF3D7_1102300: Plasmodium exported protein, unknown function
- PF3D7_1102500: gametocyte exported protein 2 Plasmodium exported protein (PHISTb), unknown function
- PF3D7_1102600: gametocyte exported protein 14 Plasmodium exported protein, unknown function
- PF3D7_1102900: Plasmodium exported protein (hyp11), unknown function
- PF3D7_1106800: pseudo-tyrosine kinase-like protein
- PF3D7_1121300: tyrosine kinase-like protein
- PF3D7_1127000: protein phosphatase, putative
- PF3D7_1136500: casein kinase 1
- PF3D7_1148700: Plasmodium exported protein (PHISTc), unknown function gametocyte exported protein 12
- PF3D7_1149100: Plasmodium exported protein, unknown function
- PF3D7_1149200: ring-infected erythrocyte surface antigen
- PF3D7_1149300: serine/threonine protein kinase, FIKK family
- PF3D7_1149400: Plasmodium exported protein, unknown function
- PF3D7_1149600: DnaJ protein, putative
- PF3D7_1200800: serine/threonine protein kinase, FIKK family
- PF3D7_1201000: Plasmodium exported protein (PHISTb), unknown function
- PF3D7_1201100: RESA-like protein with PHIST and DnaJ domains; MEC domain-containing protein
- PF3D7_1201300: liver stage associated protein 1 early transcribed membrane protein
- PF3D7_1212100: peripheral plastid protein 1, putative
- PF3D7_1227200: potassium channel K1
- PF3D7_1229400: macrophage migration inhibitory factor
- PF3D7_1232800: conserved Plasmodium protein, unknown function
- PF3D7_1237900: conserved Plasmodium protein, unknown function
- PF3D7_1244500: pimms57 protein
- PF3D7_1252300: conserved Plasmodium protein, unknown function
- PF3D7_1252500: Plasmodium exported protein, unknown function
- PF3D7_1252700: Plasmodium exported protein (PHISTb), unknown function
- PF3D7_1252800
- PF3D7_1252900: Plasmodium exported protein, unknown function
- PF3D7_1253000: gametocyte exported protein 1 gametocyte erythrocyte cytosolic protein
- PF3D7_1253100: Plasmodium exported protein (PHISTa), unknown function
- PF3D7_1253500: Plasmodium exported protein, unknown function
- PF3D7_1301200: glycophorin binding protein
- PF3D7_1301700: cx3cl1-binding protein 2, gametocyte exported protein 7, GEXP7
- PF3D7_1301900: Plasmodium exported protein, unknown function
- PF3D7_1302000: EMP1-trafficking protein
- PF3D7_1310500: er membrane protein complex subunit 7, putative
- PF3D7_1334300: MSP7-like protein
- PF3D7_1334500: MSP7-like protein
- PF3D7_1334600: MSP7-like protein
- PF3D7_1334700: MSP7-like protein
- PF3D7_1353100: Plasmodium exported protein, unknown function
- PF3D7_1353200: membrane associated histidine-rich protein 2
- PF3D7_1368000: conserved Plasmodium protein, unknown function
- PF3D7_1372000: Plasmodium exported protein (PHISTa), unknown function
- PF3D7_1372200: histidine-rich protein III
- PF3D7_1372300: Plasmodium exported protein (PHIST), unknown function
- PF3D7_1401000: GBPH protein
- PF3D7_1401100: DnaJ protein, putative
- PF3D7_1401200: Plasmodium exported protein, unknown function
- PF3D7_1401300: proline aminopeptidase
- PF3D7_1401400: early transcribed membrane protein 14.1
- PF3D7_1401600: Plasmodium exported protein (PHISTb), unknown function; MEC domain-containing protein
- PF3D7_1425900: protein hgh1, putative
- PF3D7_1429600: gametocyte exported protein 3 conserved Plasmodium protein, unknown function
- PF3D7_1439000: copper transporter, CTR1
- PF3D7_1447700: conserved Plasmodium protein, unknown function
- PF3D7_1448400: ubiquitin-protein ligase, putative
- PF3D7_1458300: alpha/beta hydrolase, putative
- PF3D7_1467000: magnesium transporter, putative
- PF3D7_1476300: Plasmodium exported protein (PHISTb), unknown function
- PF3D7_1476600: Plasmodium exported protein, unknown function
- PF3D7_1477200: Plasmodium exported protein (hyp15), unknown function
- PF3D7_1477300: Plasmodium exported protein (PHIST), unknown function
- PF3D7_1477500: Plasmodium exported protein (PHISTb), unknown function
- PF3D7_1478000: gametocyte exported protein 17 Plasmodium exported protein (PHISTa), unknown function
- PF3D7_1478600: EMP1-trafficking protein
- PF3D7_1478800: Plasmodium exported protein, unknown function
- PF3D7_1479100: Plasmodium exported protein, unknown function

The pathway described above is: Essential Exportome PEXEL-ome and PNEP-ome

Category: Physiology > Protein Export
